EC 2.7.4.6: nucleoside-diphosphate kinase (BRENDA) (part 3 of 14)
Reaction: ATP + nucleoside diphosphate = ADP + nucleoside triphosphate

Natural substrates and products (continued):
- NDP + NTP -> NTP + NDP (autophosphorylation and phosphorylation of histone H1); Saccharum officinarum [Moisyadi 1994]
- NDP + NTP -> NTP + NDP (involved in RNA- and DNA metabolism); Saccharomyces cerevisiae [Jong 1991]
- NDP + NTP -> NTP + NDP (major component of nucleoside triphosphate synthetic pathway); Rattus norvegicus [Kimura 1988]
- NDP + NTP -> NTP + NDP (may be involved in regulation of growth, development and signal-transduction processes); Avena sativa [Sommer 1994]
- NDP + NTP -> NTP + NDP (overview on roles in metabolic pathways and nucleic acid synthesis); Homo sapiens [Lacombe 2000]
- NDP + NTP <=> NTP + NDP; Saccharomyces pastorianus, Homo sapiens [Ratliff 1964, Agarwal 1978]
- NDP + NTP <=> NTP + NDP (enzyme forms complexes with G protein beta gamma dimers and contributes to G protein activation); Bos taurus [Cuello 2003]
- NDP + NTP <=> NTP + NDP (overview: functions in the cell); Gallus gallus, Vicia faba, Saccharomyces pastorianus, Bacillus subtilis, Mus musculus, Escherichia coli, Homo sapiens, Rattus norvegicus, Sus scrofa, Saccharomyces cerevisiae, Bos taurus, Triticum aestivum, Oryctolagus cuniculus, Hordeum vulgare, Pisum sativum, Solanum tuberosum, Canis lupus familiaris, Streptococcus pneumoniae, Micrococcus luteus, Felis catus, Platyrrhini, Squalus acanthias, Helianthus tuberosus, Schistosoma mansoni, Columba livia, Myxine glutinosa, Avian myeloblastosis virus, Saccharum officinarum, Phoca vitulina, Papio sp., Anguilla rostrata, Impatiens holstii, Beta vulgaris subsp. vulgaris [Parks 1973]
- NTP + ADP -> NDP + ATP; Halobacterium salinarum [Ishibashi 2007]
- NTP + NDP <=> NDP + NTP; Trypanosoma cruzi strain CL Brener [Miranda 2008a]
- NTP + NDP <=> NDP + NTP (NDPK is a key metabolic enzyme that catalyzes the synthesis of non-adenine nucleoside triphosphate by transferring the terminal phosphate between NDP and NTP); Azumapecten farreri [Shi 2008]
- tubulin-GDP-complex + ATP -> tubulin-GTP-complex + ADP; Sus scrofa [Huitorel 1984]

Substrates and products:
- NDKB stabilizes an extended endoplasmic reticulum network in vitro, overview; Rattus norvegicus [Baughman 2008]
- NDPK B acts as histidine kinase in a NDPK B/Gbetagamma complex, NDPK B/Gbetagamma complex formation, structure, and mode of action, overview. Nucleoside diphosphate kinase is a ubiquitous enzyme that catalyses the transfer of the gamma-phosphate from nucleoside 5'-triphosphates to nucleoside 5'-diphosphates by a ping-pong mechanism involving the formation of a high energy phosphate intermediate on His118; Rattus norvegicus, Homo sapiens [Wieland 2007]
- NDPK catalyzes the transfer of gamma-phosphate from nucleoside triphosphates to nucleoside diphosphates; Escherichia coli [Moynie 2007b]
- NDPK1 exhibits nuclease activity cleaving not only linear DNA, but also supercoiled plasmid DNA, ATP or ADP do not affect the nuclease activity while the absence of Mg2+ completely inhibits this activity; Trypanosoma cruzi [Miranda 2008b]
- NDPK2 interacts with plant small G proteins in vitro, both Pra2 and Pra3both Pra2 and Pra3, the role oligomeric states may play in the interaction of NDPK2 with small G proteins; Arabidopsis thaliana [Shen 2008]
- NDPK3 protein additionally cleaves not only supercoiled plasmid DNA, but also highly structured RNA molecules such as tRNAs or the 3'UTR of the atp9 mRNA suggesting that the NDPK3 nuclease activity has a structural requirement, ATP inhibits this nuclease activity, while ADP has no effect, the nuclease- and the kinase-mechanisms are separate, overview; Pisum sativum [Hammargren 2007a]
- adenine nucleosides are used preferentially compared to cytidine nucleosides; Aspergillus fumigatus, Aspergillus fumigatus ATCC MYA-4609 [Nguyen 2020]
- autophosphorylation and phosphorylation of histone H1; Saccharum officinarum [Moisyadi 1994]
- binding affinity of NDPs with the recombinant enzyme measured by isothermal titration calorimetry, indicate that the purines nucleotides show higher binding affinity compared with pyrimidines. The recombinant enzyme rNDPK has a definite nuclease activity in vitro, which cleaves supercoiled plasmid DNA, but has no effect on dsDNA and ssDNA. No or poor activity with CDP and UDP; Drosophila melanogaster [Qian 2014]
- both recombinant and native Leishmania NdK utilized ATP to produce expected nucleoside triphosphates in the presence of nucleoside diphosphates in excess; Leishmania amazonensis, Leishmania amazonensis LV78 [Kolli 2008]
- coupling of the formation of ATP to phenazine methosulfate and iodonitrotetrazolium chloride, coupling is achieved using hexokinase and G6PDH, which produce the necessary NADPH molecules for formazan precipitation at the site of enzyme activity, method optimization, overview, measurement of the reverse enzyme reactions, overview; Pseudomonas fluorescens [Mailloux 2008]
- enzyme LvNDK has relaxed substrate specificity and binds both purine and pyrimidine deoxynucleoside diphosphates with high binding affinity for dGDP and dADP and with low binding interaction for dCDP. The binding of deoxy- or ribonucleotides is similar, as in the former a water molecule replaces the hydrogen bond made by Lys11 to the 20-hydroxyl group of the ribose moiety. This allows Lys11 to maintain a catalytically favourable conformation independently of the kind of sugar found in the nucleotide; Penaeus vannamei [Lopez-Zavala 2014]
- enzyme additionally has nuclease activity cleaving supercoiled plasmid DNA, tRNAs or the 3UTR of atp9 mRNA. Nuclease- and kinase mechanisms are separate; Pisum sativum [Hammargren 2007a]
- in the absence of nucleoside diphosphates the enzyme undergoes Mg2+-dependent stoichiometric autophosphorylation using ATP, GTP or gamma-thiotriphosphate as phosphate donor, 2 mol phosphate per mol enzyme; Mus musculus, Homo sapiens, Rattus norvegicus [Hemmerich 1992a]
- interaction of recombinant NDP kinases alpha and beta and their mutant chimeric derivatives with rhodopsin-transducin complex, binding to ROS photoreceptor membranes, overview; Rattus norvegicus [Orlov 2007]
- isoform NDPK-D is able to bind in a non-negligible manner to zwitterionic phosphatidylcholine; Homo sapiens [Francois-Moutal 2013]
- preferential affinity for deoxypyrimidine nucleotides; Acanthamoeba polyphaga Mimivirus [Jeudy 2006]
- protein-protein interaction analysis of adenylate kinases from Arabidopsis thaliana with the immobilized recombinant His-tagged NDPK from Pisum sativum, the interaction influences both enzyme activities, overview; Pisum sativum [Johansson 2008]
- sequential ordered bi-bi reaction mechanism. The enzyme additionally shows dTMP kinase activity, reaction of EC 2.7.4.9, using dTMP as a substrate to produce dTDP; white spot syndrome virus [Guevara-Hernandez 2015]
- strong preference for D-enantiomers of antiviral nucleotide analogs like ddATP, ddCTP, 3'-deoxy-3'-thymidine, 2',3'-didehydro-2',3'-dideoxythymidine; Dictyostelium discoideum [Kreimeyer 2001]
- substrate specificities of wild-type and G114R mutant enzymes, overview; Halobacterium salinarum [Ishibashi 2007]
- the binding affinity of different nucleotides with Plasmodium falciparum nucleoside diphosphate kinase is varied according to the following order ADP/GDP > dGDP > dADP > dTDP > CDP > dCDP >U DP. The enzyme shows more preferences to ribonucleotides over deoxyribonucleotides; Plasmodium falciparum [Kandeel 2010]
- the enzyme has nuclease activity and DNA-binding properties in vitro; Trypanosoma cruzi, Trypanosoma cruzi CL Brener [Reigada 2020]
- 2',3'-dehydro-3'-deoxyTDP + ATP -> 2',3'-dehydro-3'-deoxyTTP + ADP; Dictyostelium discoideum [Gonin 1999]
- 3'-fluoro-2',3'-dideoxyUDP + ATP -> 3'-fluoro-2',3'-dideoxyUTP + ADP (better than 2,3-dideoxyUDP, but much poorer than 2-deoxyUDP); Dictyostelium discoideum [Gonin 1999]
- 3'-fluoro-3'-deoxyTDP + ATP -> 3'-fluoro-3'-deoxyTTP + ADP; Dictyostelium discoideum [Gonin 1999]
- ADP + ATP -> ATP + ADP; Aspergillus fumigatus, Aspergillus fumigatus ATCC MYA-4609 [Nguyen 2020]
- ADP + CTP -> ATP + CDP; Acanthamoeba polyphaga Mimivirus, Solanum chacoense, Oryza sativa, Aspergillus fumigatus, Aspergillus fumigatus ATCC MYA-4609 [Jeudy 2006, Dorion 2006, Kihara 2011, Nguyen 2020]
- ADP + dADP <=> AMP + dATP; Penaeus vannamei [Lopez-Zavala 2014]
- ADP + dCDP <=> AMP + dCTP (low activity); Penaeus vannamei [Lopez-Zavala 2014]
- ADP + dCTP -> ATP + dCDP; Acanthamoeba polyphaga Mimivirus [Jeudy 2006]
- ADP + dGDP <=> AMP + dGTP; Penaeus vannamei [Lopez-Zavala 2014]
- ADP + dGTP -> ATP + dGDP; Mycobacterium tuberculosis, Mycobacterium tuberculosis H37Ra / ATCC 25177 [Tiwari 2004]
- ADP + dTTP -> ATP + dTDP; Acanthamoeba polyphaga Mimivirus [Jeudy 2006]
- ADP + dUTP -> ATP + dUDP; Acanthamoeba polyphaga Mimivirus [Jeudy 2006]
- ADP + GTP -> ATP + GDP; Acanthamoeba polyphaga Mimivirus, Solanum chacoense, Haloarcula sinaiiensis, Haloarcula quadrata, Oryza sativa, Aspergillus fumigatus, Aspergillus fumigatus ATCC MYA-4609 [Jeudy 2006, Dorion 2006, Yamamura 2009, Kihara 2011, Nguyen 2020]
- ADP + ITP -> ATP + IDP; Aspergillus fumigatus [Nguyen 2020]
- ADP + TTP -> ATP + TDP; Oryza sativa, Aspergillus fumigatus [Kihara 2011, Nguyen 2020]
- ADP + UTP -> ATP + UDP; Acanthamoeba polyphaga Mimivirus, Aspergillus fumigatus, Aspergillus fumigatus ATCC MYA-4609 [Jeudy 2006, Nguyen 2020]
- ATP + 8-bromo-IDP -> ADP + ?; Sus scrofa, Homo sapiens [Lascu 1981, Presecan 1989, Gilles 1991]
- ATP + 8-bromoinosine 5'-diphosphate -> ADP + 8-bromoinosine 5'-triphosphate; Mycobacterium tuberculosis, Mycobacterium tuberculosis H37Rv, Mycobacterium tuberculosis ATCC 25177 [Georgescauld 2013, Dautant 2019]
- ATP + adenosine 5'-methylene diphosphonate -> ADP + ?; Bos taurus [Colomb 1972a]
- ATP + ADP -> ADP + ATP; Rattus norvegicus, Saccharomyces pastorianus [Kimura 1988, Ratliff 1964, Lipskaya 2009]
- ATP + ADP -> ADP + ATP (best substrate); Bos taurus [Colomb 1972a]
- ATP + ADP -> ADP + ATP (less effective dinucleotide substrate); Saccharomyces cerevisiae [Jong 1991]
- ATP + ADP -> ADP + ATP (reaction at 94% the rate of UDP); Salmonella enterica subsp. enterica serovar Typhimurium [Ingraham 1978]
- ATP + CDP -> ADP + CTP; Rattus norvegicus, Xenopus laevis, Avena sativa, Homo sapiens, Thermus thermophilus, Thermus thermophilus HB8 / ATCC 27634 / DSM 579, Acanthamoeba polyphaga Mimivirus [Kimura 1988, Buczynski 1990, Sommer 1994, Agarwal 1978, Fukuchi 1994, Takeishi 2003, Jeudy 2006, Lipskaya 2008, Lipskaya 2009, Jeudy 2009]
- ATP + CDP -> ADP + CTP (highly effective dinucleotide substrate); Saccharomyces cerevisiae [Jong 1991]
- ATP + CDP -> ADP + CTP (reaction at 92% the rate of UDP); Salmonella enterica subsp. enterica serovar Typhimurium [Ingraham 1978]
- ATP + CDP <=> ADP + CTP; Saccharomyces pastorianus, Nicotiana tabacum, Pseudomonas fluorescens, Leishmania amazonensis, Leishmania amazonensis LV78, Mycolicibacterium smegmatis, Mycolicibacterium smegmatis mc(2)155 / ATCC 700084 [Ratliff 1964, Valenti 2007, Mailloux 2008, Kolli 2008, Arumugam 2012]
- ATP + CDP <=> ADP + CTP (reverse reaction at 21% the rate of ATP plus ADP); Bos taurus [Colomb 1972a]
- ATP + dADP -> ADP + dATP; Acanthamoeba polyphaga Mimivirus [Jeudy 2009]
- ATP + dADP -> ADP + dATP (less effective dinucleotide substrate); Saccharomyces cerevisiae [Jong 1991]
- ATP + dADP -> ADP + dATP (reaction at 59% the rate of UDP); Salmonella enterica subsp. enterica serovar Typhimurium [Ingraham 1978]
- ATP + dADP <=> ADP + dATP; Saccharomyces pastorianus [Ratliff 1964]
- ATP + dCDP -> ADP + dCTP; Avena sativa, Pisum sativum, Acanthamoeba polyphaga Mimivirus [Sommer 1994, Johansson 2004, Jeudy 2006, Jeudy 2009]
- ATP + dCDP -> ADP + dCTP (less effective dinucleotide substrate); Saccharomyces cerevisiae [Jong 1991]
- ATP + dCDP -> ADP + dCTP (reaction at 61% the rate of UDP); Salmonella enterica subsp. enterica serovar Typhimurium [Ingraham 1978]
- ATP + dCDP <=> ADP + dCTP; Saccharomyces pastorianus, Pseudomonas fluorescens [Ratliff 1964, Mailloux 2008]
- ATP + dGDP -> ADP + dGTP; Acanthamoeba polyphaga Mimivirus [Jeudy 2009]
- ATP + dGDP -> ADP + dGTP (dGDP is preferred over dTDP as an acceptor); Pisum sativum [Haque 2010]
- ATP + dGDP -> ADP + dGTP (less effective dinucleotide substrate); Saccharomyces cerevisiae [Jong 1991]
- ATP + dGDP -> ADP + dGTP (reaction at 55% the rate of UDP); Salmonella enterica subsp. enterica serovar Typhimurium [Ingraham 1978]
- ATP + dGDP <=> ADP + dGTP; Saccharomyces pastorianus, Pseudomonas fluorescens [Ratliff 1964, Mailloux 2008]
- ATP + dTDP -> ADP + dTTP; Dictyostelium discoideum, Homo sapiens, Streptomyces coelicolor, Pisum sativum, Acanthamoeba polyphaga Mimivirus, Plasmodium falciparum, Plasmodium falciparum FCR-3, white spot syndrome virus, Trypanosoma cruzi, Trypanosoma cruzi CL Brener [Dumas 1991, Agarwal 1978, Brodbeck 1996, Johansson 2004, Jeudy 2006, Kandeel 2009, Jeudy 2009, Haque 2010, Guevara-Hernandez 2015, Los Milagros Camara 2017]
- ATP + dTDP -> ADP + dTTP (GTP can fully replace ATP); Avena sativa [Sommer 1994]
- ATP + dTDP -> ADP + dTTP (best substrate: dTDP); Bos taurus, Avena sativa [Nakamura 1966, Sommer 1994]
- ATP + dTDP -> ADP + dTTP (highly effective dinucleotide substrate); Saccharomyces cerevisiae [Jong 1991]
- ATP + dTDP -> ADP + dTTP (in decreasing order of activity: UDP, dUDP, dCDP, GDP, dGDP, CDP); Avena sativa [Sommer 1994]
- ATP + dTDP -> ADP + dTTP (in decreasing order of activity: dGDP, IDP, UDP, dUDP, CDP, GDP, dCDP); Bos taurus [Nakamura 1966]
- ATP + dTDP -> ADP + dTTP (reaction at 27% the rate of UDP); Salmonella enterica subsp. enterica serovar Typhimurium [Ingraham 1978]
- ATP + dTDP <=> ADP + dTTP; Pseudomonas fluorescens [Mailloux 2008]
- ATP + dUDP -> ? (highly effective dinucleotide substrate); Saccharomyces cerevisiae [Jong 1991]
- ATP + dUDP -> ? (reaction at 39% the rate of UDP); Salmonella enterica subsp. enterica serovar Typhimurium [Ingraham 1978]
- ATP + dUDP -> ADP + dUTP; Acanthamoeba polyphaga Mimivirus [Jeudy 2006, Jeudy 2009]
- ATP + GDP -> ADP + GTP; Thermus thermophilus, Thermus thermophilus HB8 / ATCC 27634 / DSM 579, Mycobacterium tuberculosis, Mycobacterium tuberculosis H37Rv, Acanthamoeba polyphaga Mimivirus, Rattus norvegicus, Plasmodium falciparum, Plasmodium falciparum FCR-3, Bacillus anthracis, Homo sapiens, Pseudopotamilla occelata [Takeishi 2003, Kumar 2005, Jeudy 2006, Orlov 2007, Kandeel 2009, Misra 2009, Sun 2010, Conery 2010, Yamaguchi 2016]
- ATP + GDP <=> ADP + GTP; Pseudomonas fluorescens, Leishmania amazonensis, Leishmania amazonensis LV78, Pisum sativum, Mycolicibacterium smegmatis, Mycolicibacterium smegmatis mc(2)155 / ATCC 700084 [Mailloux 2008, Kolli 2008, Johansson 2008, Arumugam 2012]
- ATP + GDP <=> ADP + GTP (assay by spontaneous release of GDP from G proteins. This GDP serves as a substrate for phosphotransfer by the NDPK, and the formed GTP then binds back to the G protein. NDPK is able to transfer phosphate also onto denatured proteins and thus also on the covalently linked GDP); Rattus norvegicus, Homo sapiens [Wieland 2007]
- ATP + NDP -> ADP + NTP; Escherichia coli, Thermus thermophilus, Thermus thermophilus HB8 / ATCC 27634 / DSM 579, Homo sapiens, Mycobacterium tuberculosis, Mycobacterium tuberculosis H37Rv, Mycobacterium tuberculosis H37Ra / ATCC 25177, Halobacterium salinarum, Halobacterium salinarum 4R, Oryza sativa, Brassica rapa subsp. oleifera, Pisum sativum, Arabidopsis thaliana, Avena sativa, Leishmania major, Mus musculus, Ovis aries [Shen 2004, Takeishi 2003, Fischbach 2003, Kumar 2004, Chopra 2003, Tiwari 2004, Ishibashi 2003, Huang 2005, Shin 2004, Kumar 2005, Johansson 2004, Mocan 2007, Tang 2008, Hetmann 2009, Tonoli 2009, Schlattner 2009, Treharne 2009]
- ATP + nucleoside diphosphate -> ADP + nucleoside triphosphate; Solanum chacoense [Dorion 2006]
- ATP + nucleoside diphosphate <=> ADP + nucleoside triphosphate; Penaeus vannamei [Lopez-Zavala 2014]
- ATP + nucleoside diphosphate <=> ADP + nucleoside triphosphate (analysis of ATP binding by the enzyme at different concentrations and pH values, overview); Acinetobacter baumannii [Sikarwar 2013]
- ATP + TDP -> ADP + TTP; Solanum chacoense, Homo sapiens, Plasmodium falciparum, Halomonas sp. #593, Arabidopsis thaliana [Dorion 2006, Francois-Moutal 2013, Kandeel 2010, Arai 2012, Luzarowski 2017]
- ATP + TDP <=> ADP + TTP; Nicotiana tabacum [Valenti 2007]
- ATP + TDP <=> ADP + TTP (the enzyme activity depends largely upon the membrane-bound state); Rattus norvegicus, Homo sapiens [Tokarska-Schlattner 2008]
- ATP + tubulin-GDP -> ADP + tubulin-GTP; Sus scrofa [Huitorel 1984]
- ATP + UDP -> ADP + UTP; Rattus norvegicus, Xenopus laevis, Saccharomyces pastorianus, Acanthamoeba polyphaga Mimivirus, Solanum chacoense [Kimura 1988, Buczynski 1990, Ratliff 1964, Fukuchi 1994, Jeudy 2006, Dorion 2006, Lipskaya 2009, Jeudy 2009]
- ATP + UDP -> ADP + UTP (highly effective dinucleotide substrate); Saccharomyces cerevisiae [Jong 1991]
- ATP + UDP <=> ADP + UTP; Nicotiana tabacum, Azumapecten farreri, Pseudomonas fluorescens, Leishmania amazonensis, Leishmania amazonensis LV78 [Valenti 2007, Shi 2008, Mailloux 2008, Kolli 2008]
- ATP + UDP <=> ADP + UTP (best dinucleotide substrate); Salmonella enterica subsp. enterica serovar Typhimurium [Ingraham 1978]
- ATP + UDP <=> ADP + UTP (reverse reaction at 32% the rate of the reaction ATP plus ADP); Bos taurus [Colomb 1972a]
- ATP + XDP -> ADP + XTP (reaction at 37% the rate of UDP); Salmonella enterica subsp. enterica serovar Typhimurium [Ingraham 1978]
- CTP + ADP -> CDP + ATP; Halobacterium salinarum [Ishibashi 2007]
- CTP + CDP -> CDP + CTP; Xenopus laevis [Buczynski 1990]
- CTP + CDP -> CDP + CTP (reaction at 15% the rate of ATP); Bos taurus [Colomb 1972a]
- dATP + ADP -> dADP + ATP (at 25°C, the wild-type enzyme has the highest affinity for dCTP, followed by dATP, and then dTTP. dCTP is the best phosphate donor at both 25°C and 50°C); Pyrobaculum aerophilum, Pyrobaculum aerophilum DSM 7523 [Pédelacq 2005]
- dATP + CDP <=> dADP + CTP; Saccharomyces pastorianus [Ratliff 1964]
- dATP + GDP -> dADP + GTP; Saccharomyces pastorianus [Ratliff 1964]
- dATP + IDP -> dADP + ITP; Saccharomyces pastorianus [Ratliff 1964]
- dATP + UDP -> dADP + UTP; Saccharomyces pastorianus [Ratliff 1964]

References:
[Lascu 1981] Lascu, I.; Duc, M.; Cristea, A. Rapid large-scale purification of pig heart nucleoside diphosphate kinase by affinity chromatography on Cibacron Blue 3G-A Sepharose (1981), Anal. Biochem., 113, 207-211.
[Presecan 1989] Presecan, E.; Vonica, A.; Lascu, I. Nucleoside diphosphate kinase from human erythrocytes: purification, molecular mass and subunit structure (1989), FEBS Lett., 250, 629-632.
[Gilles 1991] Gilles, A.M.; Presecan, E.; Vonica, A.; Lascu, I. Nucleoside diphosphate kinase from human erythrocytes. Structural characterization of the two polypeptide chains responsible for heterogeneity of the hexameric enzyme (1991), J. Biol. Chem., 266, 8784-8789.
[Huitorel 1984] Huitorel, P.; Simon, C.; Pantaloni, D. Nucleoside diphosphate kinase from brain. Purification and effect on microtubule assembly in vitro (1984), Eur. J. Biochem., 144, 233-241.
[Colomb 1972a] Colomb, M.G.; Chéruy, A.; Vignais, P.V. Nucleoside diphosphokinase from beef heart cytosol. I. Physical and kinetic properties (1972), Biochemistry, 11, 3370-3378.
[Nakamura 1966] Nakamura, H.; Sugino, Y. Metabolism of deoxyribonucleotides. 3. Purification and some properties of nucleoside diphosphokinase of calf thymus (1966), J. Biol. Chem., 241, 4917-4922.
[Kimura 1988] Kimura, N.; Shimada, N. Membrane-associated nucleoside diphosphate kinase from rat liver. Purification, characterization, and comparison with cytosolic enzyme (1988), J. Biol. Chem., 263, 4647-4653.
[Hemmerich 1992a] Hemmerich, S.; Pecht, I. Oligomeric structure and autophosphorylation of nucleoside diphosphate kinase from rat mucosal mast cells (1992), Biochemistry, 31, 4580-4587.
[Buczynski 1990] Buczynski, G.; Potter, R.L. Nucleoside diphosphate kinase from Xenopus oocytes; partial purification and characterization (1990), Biochim. Biophys. Acta, 1041, 296-304.
[Moisyadi 1994] Moisyadi, S.; Dharmasiri, S.; Harrington, H.M.; Lukas, T.J. Characterization of a low molecular mass autophosphorylating protein in cultured sugarcane cells and its identification as a nucleoside diphosphate kinase (1994), Plant Physiol., 104, 1401-1409.
[Sommer 1994] Sommer, D.; Song, P.S. A plant nucleoside diphosphate kinase homologous to the human Nm23 gene product: purification and characterization (1994), Biochim. Biophys. Acta, 1222, 464-470.
[Dumas 1991] Dumas, C.; Lebras, G.; Wallet, V.; Lacombe, M.L.; V้ron, M.; Janin, J. Crystallization and preliminary X-ray diffraction studies of nucleoside diphosphate kinase from Dictyostelium discoideum (1991), J. Mol. Biol., 217, 239-240.
[Jong 1991] Jong, A.Y.; Ma, J.J. Saccharomyces cerevisiae nucleoside-diphosphate kinase: purification, characterization, and substrate specificity (1991), Arch. Biochem. Biophys., 291, 241-246.
[Ratliff 1964] Ratliff, R.L.; Weaver, R.H.; Lardy, H.A.; Kuby, S.A. Nucleoside-triphosphate-nucleoside diphosphate transphosphorylase (nucleoside diphosphokinase). 1.Isolation of the crystalline enzyme from brewers´yeast (1964), J. Biol. Chem., 239, 301-309.
[Ingraham 1978] Ingraham, J.L.; Ginther, C.L. Nucleoside diphosphokinase from Salmonella typhimurium (1978), Methods Enzymol., 51, 371-375.
[Agarwal 1978] Agarwal, R.P.; Robison, B.; Parks, R.E. Nucleoside diphosphokinase from human erythrocytes (1978), Methods Enzymol., 51, 376-386.
[Parks 1973] Parks, R.E.; Agarwal, R.P. Nucleoside diphosphokinases (1973), The Enzymes,3rd Ed. (Boyer,P. D. ,ed. ), 8, 307-333.
[Brodbeck 1996] Brodbeck, M.; Rohling, A.; Wohlleben, W.; Thompson, C.J.; Susstrunk, U. Nucleoside-diphosphate kinase from Streptomyces coelicolor (1996), Eur. J. Biochem., 239, 208-213.
[Gonin 1999] Gonin, P.; Xu, Y.; Milon, L.; Dabernat, S.; Morr, M.; Kumar, R.; Lacombe, M.L.; Janin, J.; Lascu, I. Catalytic mechanism of nucleoside diphosphate kinase investigated using nucleotide analogues, viscosity effects, and X-ray crystallography (1999), Biochemistry, 38, 7265-7272.
[Cuello 2003] Cuello, F.; Schulze, R.A.; Heemeyer, F.; Meyer, H.E.; Lutz, S.; Jakobs, K.H.; Niroomand, F.; Wieland, T. Activation of heterotrimeric G proteins by a high energy phosphate transfer via nucleoside diphosphate kinase (NDPK) B and Gb subunits (2003), J. Biol. Chem., 278, 7220-7226.
[Kreimeyer 2001] Kreimeyer, A.; Schneider, B.; Sarfati, R.; Faraj, A.; Sommadossi, J.P.; Veron, M.; Deville-Bonne, D. NDP kinase reactivity towards 3TC nucleotides (2001), Antiviral Res., 50, 147-156.
[Lacombe 2000] Lacombe, M.L.; Milon, L.; Munier, A.; Mehus, J.G.; Lambeth, D.O. The human Nm23/nucleoside diphosphate kinases (2000), J. Bioenerg. Biomembr., 32, 247-258.
[Fukuchi 1994] Fukuchi, T.; Shimada, N.; Hanai, N.; Ishikawa, N.; Watanabe, K.; Kimura, N. Recombinant rat nucleoside diphosphate kinase isoforms (alpha and beta): purification, properties and application to immunological detection of native isoforms in rat tissues (1994), Biochim. Biophys. Acta, 1205, 113-122.
[Shen 2004] Shen, R.; Olcott, M.C.; Kim, J.; Rajagopal, I.; Mathews, C.K. Escherichia coli nucleoside diphosphate kinase interactions with T4 phage proteins of deoxyribonucleotide synthesis and possible regulatory functions (2004), J. Biol. Chem., 279, 32225-32232.
[Takeishi 2003] Takeishi, S.; Nakagawa, N.; Maoka, N.; Kihara, M.; Moriguchi, M.; Masui, R.; Kuramitsu, S. Crystallization and preliminary X-ray diffraction studies of nucleoside diphosphate kinase from Thermus thermophilus HB8 (2003), Acta Crystallogr. Sect. D, 59, 1843-1845.
[Fischbach 2003] Fischbach, M.A.; Settleman, J. Specific biochemical inactivation of oncogenic Ras proteins by nucleoside diphosphate kinase (2003), Cancer Res., 63, 4089-4094.
[Kumar 2004] Kumar, P.; Krishna, K.; Srinivasan, R.; Ajitkumar, P.; Varshney, U. Mycobacterium tuberculosis and Escherichia coli nucleoside diphosphate kinases lack multifunctional activities to process uracil containing DNA (2004), DNA Repair, 3, 1483-1492.
[Chopra 2003] Chopra, P.; Singh, A.; Koul, A.; Ramachandran, S.; Drlica, K.; Tyagi, A.K.; Singh, Y. Cytotoxic activity of nucleoside diphosphate kinase secreted from Mycobacterium tuberculosis (2003), Eur. J. Biochem., 270, 625-634.
[Tiwari 2004] Tiwari, S.; Kishan, K.V.; Chakrabarti, T.; Chakraborti, P.K. Amino acid residues involved in autophosphorylation and phosphotransfer activities are distinct in nucleoside diphosphate kinase from Mycobacterium tuberculosis (2004), J. Biol. Chem., 279, 43595-43603.
[Ishibashi 2003] Ishibashi, M.; Sakashita, K.; Tokunaga, H.; Arakawa, T.; Tokunaga, M. Activation of halophilic nucleoside diphosphate kinase by a non-ionic osmolyte, trimethylamine N-oxide (2003), J. Protein Chem., 22, 345-351.
[Huang 2005] Huang, J.Y.; Chang, T.; Chang, C.Y.; Chen, C.J. Crystal structure of nucleoside diphosphate kinase required for coleoptile elongation in rice (Oryza sativa L.) (2005), J. Struct. Biol., 150, 309-318.
[Shin 2004] Shin, D.H.; In, J.G.; Lim, Y.P.; Hasunuma, K.; Choi, K.S. Molecular cloning and characterization of nucleoside diphosphate (NDP) kinases from Chinese cabbage (Brassica campestris) (2004), Mol. Cells, 17, 86-94.
[Kumar 2005] Kumar, P.; Verma, A.; Saini, A.K.; Chopra, P.; Chakraborti, P.K.; Singh, Y.; Chowdhury, S. Nucleoside diphosphate kinase from Mycobacterium tuberculosis cleaves single strand DNA within the human c-myc promoter in an enzyme-catalyzed reaction (2005), Nucleic Acids Res., 33, 2707-2714.
[Johansson 2004] Johansson, M.; Mackenzie-Hose, A.; Andersson, I.; Knorpp, C. Structure and mutational analysis of a plant mitochondrial nucleoside diphosphate kinase. Identification of residues involved in serine phosphorylation and oligomerization (2004), Plant Physiol., 136, 3034-3042.
[Valenti 2007] Valenti, D.; Vacca, R.A.; de Pinto, M.C.; De Gara, L.; Marra, E.; Passarella, S. In the early phase of programmed cell death in Tobacco Bright Yellow 2 cells the mitochondrial adenine nucleotide translocator, adenylate kinase and nucleoside diphosphate kinase are impaired in a reactive oxygen species-dependent manner (2007), Biochim. Biophys. Acta, 1767, 66-78.
[Hammargren 2007a] Hammargren, J.; Salinas, T.; Marechal-Drouard, L.; Knorpp, C. The pea mitochondrial nucleoside diphosphate kinase cleaves DNA and RNA (2007), FEBS Lett., 581, 3507-3511.
[Ishibashi 2007] Ishibashi, M.; Tatsuda, S.; Izutsu, K.; Kumeda, K.; Arakawa, T.; Tokunaga, M. A single Gly114Arg mutation stabilizes the hexameric subunit assembly and changes the substrate specificity of halo-archaeal nucleoside diphosphate kinase (2007), FEBS Lett., 581, 4073-4079.
[Jeudy 2006] Jeudy, S.; Claverie, J.M.; Abergel, C. The nucleoside diphosphate kinase from mimivirus: a peculiar affinity for deoxypyrimidine nucleotides (2006), J. Bioenerg. Biomembr., 38, 247-254.
[Dorion 2006] Dorion, S.; Matton, D.P.; Rivoal, J. Characterization of a cytosolic nucleoside diphosphate kinase associated with cell division and growth in potato (2006), Planta, 224, 108-124.
[Mocan 2007] Mocan, I.; Georgescauld, F.; Gonin, P.; Thoraval, D.; Cervoni, L.; Giartosio, A.; Dabernat-Arnaud, S.; Crouzet, M.; Lacombe, M.; Lascu, I. Protein phosphorylation corrects the folding defect of the neuroblastoma (S120G) mutant of human nucleoside diphosphate kinase A/Nm23-H1 (2007), Biochem. J., 403, 149-156.
[Orlov 2007] Orlov, N.I.a.; Ishijima, Y.; Orlov, D.N.; Orlova, T.G.; Burstein, E.A.; Kimura, N. Investigation of chimerical and tagged forms of recombinant rat nucleoside diphosphate kinases alpha and beta. Interaction with rhodopsin-transducin complex and thermal stability (2007), Biochemistry (Moscow), 72, 835-842.
[Lipskaya 2008] Lipskaya, T.Y.; Voinova, V.V. Mitochondrial nucleoside diphosphate kinase: mode of interaction with the outer mitochondrial membrane and proportion of catalytic activity functionally coupled to oxidative phosphorylation (2008), Biochemistry (Moscow), 73, 321-331.
[Shi 2008] Shi, X.Z.; Zhao, X.F.; Wang, J.X. Molecular cloning and analysis of function of nucleoside diphosphate kinase (NDPK) from the scallop Chlamys farreri (2008), Biochemistry (Moscow), 73, 686-692.
[Shen 2008] Shen, Y.; Han, Y.J.; Kim, J.I.; Song, P.S. Arabidopsis nucleoside diphosphate kinase-2 as a plant GTPase activating protein (2008), BMB Rep., 41, 645-650.
[Mailloux 2008] Mailloux, R.J.; Darwich, R.; Lemire, J.; Appanna, V. The monitoring of nucleotide diphosphate kinase activity by blue native polyacrylamide gel electrophoresis (2008), Electrophoresis, 29, 1484-1489.
[Baughman 2008] Baughman, C.; Morin-Leisk, J.; Lee, T. Nucleoside diphosphate kinase B (NDKB) scaffolds endoplasmic reticulum membranes in vitro (2008), Exp. Cell Res., 314, 2702-2714.
[Miranda 2008a] Miranda, M.R.; Canepa, G.E.; Bouvier, L.A.; Pereira, C.A. Trypanosoma cruzi: multiple nucleoside diphosphate kinase isoforms in a single cell (2008), Exp. Parasitol., 120, 103-107.
[Tokarska-Schlattner 2008] Tokarska-Schlattner, M.; Boissan, M.; Munier, A.; Borot, C.; Mailleau, C.; Speer, O.; Schlattner, U.; Lacombe, M.L. The nucleoside diphosphate kinase D (NM23-H4) binds the inner mitochondrial membrane with high affinity to cardiolipin and couples nucleotide transfer with respiration (2008), J. Biol. Chem., 283, 26198-26207.
[Kolli 2008] Kolli, B.K.; Kostal, J.; Zaborina, O.; Chakrabarty, A.M.; Chang, K.P. Leishmania-released nucleoside diphosphate kinase prevents ATP-mediated cytolysis of macrophages (2008), Mol. Biochem. Parasitol., 158, 163-175.
[Wieland 2007] Wieland, T. Interaction of nucleoside diphosphate kinase B with heterotrimeric G protein betagamma dimers: consequences on G protein activation and stability (2007), Naunyn Schmiedebergs Arch. Pharmacol., 374, 373-383.
[Johansson 2008] Johansson, M.; Hammargren, J.; Uppsaell, E.; MacKenzie, A.; Knorpp, C. The activities of nucleoside diphosphate kinase and adenylate kinase are influenced by their interaction (2008), Plant Sci., 174, 192-199.
[Moynie 2007b] Moynie, L.; Giraud, M.; Georgescauld, F.; Lascu, I.; Dautant, A. The structure of the Escherichia coli nucleoside diphosphate kinase reveals a new quaternary architecture for this enzyme family (2007), Proteins, 67, 755-765.
[Tang 2008] Tang, L.; Kim, M.D.; Yang, K.S.; Kwon, S.Y.; Kim, S.H.; Kim, J.S.; Yun, D.J.; Kwak, S.S.; Lee, H.S. Enhanced tolerance of transgenic potato plants overexpressing nucleoside diphosphate kinase 2 against multiple environmental stresses (2008), Transgenic Res., 17, 705-715.
[Hetmann 2009] Hetmann, A.; Kowalczyk, S. Nucleoside diphosphate kinase isoforms regulated by phytochrome A isolated from oat coleoptiles (2009), Acta Biochim. Pol., 56, 143-153.
[Tonoli 2009] Tonoli, C.C.; Vieira, P.S.; Ward, R.J.; Arni, R.K.; de Oliveira, A.H.; Murakami, M.T. Production, purification, crystallization and preliminary X-ray diffraction studies of the nucleoside diphosphate kinase b from Leishmania major (2009), Acta Crystallogr. Sect. F, 65, 1116-1119.
[Lipskaya 2009] Lipskaya, T.Y.; Voinova, V.V. Reversibility of nucleoside diphosphate kinase solubilization from the surface of the outer mitochondrial membrane (2009), Biochemistry, 74, 578-587.
[Schlattner 2009] Schlattner, U.; Tokarska-Schlattner, M.; Ramirez, S.; Brueckner, A.; Kay, L.; Polge, C.; Epand, R.F.; Lee, R.M.; Lacombe, M.L.; Epand, R.M. Mitochondrial kinases and their molecular interaction with cardiolipin (2009), Biochim. Biophys. Acta, 1788, 2032-2047.
[Kandeel 2009] Kandeel, M.; Miyamoto, T.; Kitade, Y. Bioinformatics, enzymologic properties, and comprehensive tracking of Plasmodium falciparum nucleoside diphosphate kinase (2009), Biol. Pharm. Bull., 32, 1321-1327.
[Yamamura 2009] Yamamura, A.; Ichimura, T.; Kamekura, M.; Mizuki, T.; Usami, R.; Makino, T.; Ohtsuka, J.; Miyazono, K.; Okai, M.; Nagata, K.; Tanokura, M. Molecular mechanism of distinct salt-dependent enzyme activity of two halophilic nucleoside diphosphate kinases (2009), Biophys. J., 96, 4692-4700.
[Jeudy 2009] Jeudy, S.; Lartigue, A.; Claverie, J.M.; Abergel, C. Dissecting the unique nucleotide specificity of mimivirus nucleoside diphosphate kinase (2009), J. Virol., 83, 7142-7150.
[Treharne 2009] Treharne, K.J.; Best, O.G.; Mehta, A. The phosphorylation status of membrane-bound nucleoside diphosphate kinase in epithelia and the role of AMP (2009), Mol. Cell. Biochem., 329, 107-114.
[Miranda 2008b] Miranda, M.R.; Canepa, G.E.; Bouvier, L.A.; Pereira, C.A. Trypanosoma cruzi nucleoside diphosphate kinase 1 (TcNDPK1) has a broad nuclease activity (2008), Parasitology, 135, 1661-1666.
[Misra 2009] Misra, G.; Aggarwal, A.; Dube, D.; Zaman, M.S.; Singh, Y.; Ramachandran, R. Crystal structure of the Bacillus anthracis nucleoside diphosphate kinase and its characterization reveals an enzyme adapted to perform under stress conditions (2009), Proteins, 76, 496-506.
[Francois-Moutal 2013] Francois-Moutal, L.; Maniti, O.; Marcillat, O.; Granjon, T. New insights into lipid-nucleoside diphosphate kinase-D interaction mechanism: protein structural changes and membrane reorganisation (2013), Biochim. Biophys. Acta, 1828, 906-915.
[Kihara 2011] Kihara, A.; Saburi, W.; Wakuta, S.; Kim, M.H.; Hamada, S.; Ito, H.; Imai, R.; Matsui, H. Physiological and biochemical characterization of three nucleoside diphosphate kinase isozymes from rice (Oryza sativa L.) (2011), Biosci. Biotechnol. Biochem., 75, 1740-1745.
[Kandeel 2010] Kandeel, M.; Kitade, Y. Substrate specificity and nucleotides binding properties of NM23H2/nucleoside diphosphate kinase homolog from Plasmodium falciparum (2010), J. Bioenerg. Biomembr., 42, 361-369.
[Arumugam 2012] Arumugam, M.; Ajitkumar, P. Histidine 117 in the His-Gly-Ser-Asp motif is required for the biochemical activities of nucleoside diphosphate kinase of Mycobacterium smegmatis (2012), Open Biochem. J., 6, 71-77.
[Haque 2010] Haque, M.E.; Yoshida, Y.; Hasunuma, K. ROS resistance in Pisum sativum cv. Alaska: the involvement of nucleoside diphosphate kinase in oxidative stress responses via the regulation of antioxidants (2010), Planta, 232, 367-382.
[Sun 2010] Sun, J.; Wang, X.; Lau, A.; Liao, T.Y.; Bucci, C.; Hmama, Z. Mycobacterial nucleoside diphosphate kinase blocks phagosome maturation in murine RAW 264.7 macrophages (2010), PLoS ONE, 5, e8769.
[Georgescauld 2013] Georgescauld, F.; Moynie, L.; Habersetzer, J.; Cervoni, L.; Mocan, I.; Borza, T.; Harris, P.; Dautant, A.; Lascu, I. Intersubunit ionic interactions stabilize the nucleoside diphosphate kinase of Mycobacterium tuberculosis (2013), PLoS ONE, 8, e57867.
[Conery 2010] Conery, A.R.; Sever, S.; Harlow, E. Nucleoside diphosphate kinase Nm23-H1 regulates chromosomal stability by activating the GTPase dynamin during cytokinesis (2010), Proc. Natl. Acad. Sci. USA, 107, 15461-15466.
[Arai 2012] Arai, S.; Yonezawa, Y.; Okazaki, N.; Matsumoto, F.; Tamada, T.; Tokunaga, H.; Ishibashi, M.; Blaber, M.; Tokunaga, M.; Kuroki, R. A structural mechanism for dimeric to tetrameric oligomer conversion in Halomonas sp. nucleoside diphosphate kinase (2012), Protein Sci., 21, 498-510.
[Pédelacq 2005] Pédelacq, J.D.; Waldo, G.S.; Cabantous, S.; Liong, E.C.; Terwilliger, T.C. Structural and functional features of an NDP kinase from the hyperthermophile crenarchaeon Pyrobaculum aerophilum (2005), Protein Sci., 14, 2562-2573.
[Lopez-Zavala 2014] Lopez-Zavala, A.A.; Quintero-Reyes, I.E.; Carrasco-Miranda, J.S.; Stojanoff, V.; Weichsel, A.; Rudino-Pinera, E.; Sotelo-Mundo, R.R. Structure of nucleoside diphosphate kinase from pacific shrimp (Litopenaeus vannamei) in binary complexes with purine and pyrimidine nucleoside diphosphates (2014), Acta Crystallogr. Sect. F, 70, 1150-1154.
[Sikarwar 2013] Sikarwar, J.; Kaushik, S.; Sinha, M.; Kaur, P.; Sharma, S.; Singh, T.P. Cloning, expression, and purification of nucleoside diphosphate kinase from Acinetobacter baumannii (2013), Enzyme Res., 2013, 597028.
[Guevara-Hernandez 2015] Guevara-Hernandez, E.; Arvizu-Flores, A.A.; Lugo-Sanchez, M.E.; Velazquez-Contreras, E.F.; Castillo-Yanez, F.J.; Brieba, L.G.; Sotelo-Mundo, R.R. A novel viral thymidylate kinase with dual kinase activity (2015), J. Bioenerg. Biomembr., 47, 431-440.
[Qian 2014] Qian, L.; Liu, X. Purification, characterization and structure of nucleoside diphosphate kinase from Drosophila melanogaster (2014), Protein Expr. Purif., 103, 48-55.
[Dautant 2019] Dautant, A.; Henri, J.; Wales, T.E.; Meyer, P.; Engen, J.R.; Georgescauld, F. Remodeling of the binding site of nucleoside diphosphate kinase revealed by X-ray structure and H/D exchange (2019), Biochemistry, 58, 1440-1449 .
[Nguyen 2020] Nguyen, S.; Jovcevski, B.; Pukala, T.L.; Bruning, J.B. Nucleoside selectivity of Aspergillus fumigatus nucleoside-diphosphate kinase (2020), FEBS J., 288, 2398-2417 .
[Los Milagros Camara 2017] Los Milagros Camara, M.; Bouvier, L.; Reigada, C.; Digirolamo, F.A.; Saye, M.; Pereira, C.A. A novel stage-specific glycosomal nucleoside diphosphate kinase from Trypanosoma cruzi (2017), Folia Parasitol., 64, 0006 .
[Luzarowski 2017] Luzarowski, M.; Kosmacz, M.; Sokolowska, E.; Jasinska, W.; Willmitzer, L.; Veyel, D.; Skirycz, A. Affinity purification with metabolomic and proteomic analysis unravels diverse roles of nucleoside diphosphate kinases (2017), J. Exp. Bot., 68, 3487-3499 .
[Reigada 2020] Reigada, C.; Saye, M.; Girolamo, F.D.; Valera-Vera, E.A.; Pereira, C.A.; Miranda, M.R. Role of Trypanosoma cruzi nucleoside diphosphate kinase 1 in DNA damage responses (2020), Mem. Inst. Oswaldo Cruz, 115, e200019 .
[Yamaguchi 2016] Yamaguchi, N.; Yoshinaga, M.; Kamino, K.; Ueki, T. Vanadium-binding ability of nucleoside diphosphate kinase from the vanadium-rich fan worm, Pseudopotamilla occelata (2016), Zool. Sci., 33, 266-271 .